Pathway figure: Outline of the Kennedy pathway, PEMT pathway and the Lands cycle
Paper: Metabolic consequences for mice lacking Endosialin: LC–MS/MS-based metabolic phenotyping of serum from C56Bl/6J Control and CD248 knock‐out mice. Emily G. Armitage, et al. Metabolomics. 2021;17(2):14. PMC7813710, F5

Caption: Outline of the Kennedy pathway, PEMT pathway and the Lands cycle. The substrates and enzymes involved are highlighted. Alterations in the uptake of substrates and/or activity or gene expression of enzymes could explain the observed phenotype and requires further investigation
